PTPRM (Homo sapiens): relations recorded in Comparative Toxicogenomics Database
Gene-to-gene relations here were derived automatically, often by joining two papers through a shared chemical. They need not mean that one gene acts on the other.

PTPRM has its expression controlled by NOG [PMID 27188386].
PTPRM has its state changed by AQP7 [PMID 11972053, 32406909]; AQP9 [PMID 11972053, 19341753, 32406909]; AS3MT [PMID 28537708, 32406909]; CTSL [PMID 23968587, 32406909]; CXCL8 [PMID 25435355, 28238931]; GSTO1 [PMID 16930657, 32406909]; HSPA1A [PMID 25435355, 31730894]; PNP [PMID 12928150, 19248796, 32406909]; SLCO1B1 [PMID 16479312, 32406909].
PTPRM is affected by (+)-catechin [PMID 24763279]; 17beta-hydroxy-17-methylestra-4,9,11-trien-3-one [PMID 16751804]; 17beta-hydroxy-5alpha-androstan-3-one [PMID 29581250]; 2,3,7,8-tetrachlorodibenzodioxine [PMID 20106945, 21632981]; Aflatoxin B2 alpha [PMID 30157460]; CGP 52608 [PMID 28238834]; Copper [PMID 20971185]; N-methyl-4-phenylpyridinium [PMID 12710931, 24810058]; aflatoxin B1 [PMID 20106945, 30157460]; all-trans-retinoic acid [PMID 21934132]; aristolochic acid A [PMID 33212167]; arsenite(3-) [PMID 32406909]; benzo[a]pyrene [PMID 20064835, 20106945, 21632981, 22316170, 25435355, 26238291 and 2 more]; benzo[e]pyrene [PMID 30157460]; bisphenol A [PMID 29275510, 31601247]; caffeine [PMID 35688186]; calcitriol [PMID 16002434, 21592394]; cyclosporin A [PMID 20106945]; dexamethasone [PMID 12782123]; disodium selenite [PMID 24383545]; dorsomorphin [PMID 27188386]; doxorubicin [PMID 29803840]; ethylparaben [PMID 37690743]; fulvestrant [PMID 31601247]; isotretinoin [PMID 20436886].
PTPRM is affected by lead(0) [PMID 28903495]; menadione [PMID 20044591]; methapyrilene [PMID 30157460]; phenylmercury acetate [PMID 26272509, 27188386]; sodium arsenite [PMID 25879800, 28589171, 34032870]; temozolomide [PMID 31758290]; testosterone [PMID 21592394]; triclosan [PMID 29596926, 30510588]; valproic acid [PMID 24935251, 25979313, 27188386, 29154799]; vorinostat [PMID 27188386].
PTPRM is in a complex with G3BP1; RORA.